NIPBL: innate immunity interactions
Curated in InnateDB. Organism: Homo sapiens.

- EEB physically associates with NIPBL (physical association). anti bait coimmunoprecipitation, epithelial cell, prostate gland, PMID 24457600